mfrp (ZFIN:ZDB-GENE-160728-150)
Organism: Danio rerio
Type: Gene Ontology causal activity model

Annotated activities:
- mfrp acts causally upstream of or within eye development [mutant phenotype: PMID 28002843]